L-Homoserine (cpd00227) in ModelSEED biochemistry

formula C4H9NO3, charge 0, mass 119.0; SMILES [NH3+][C@@H](CCO)C(=O)[O-]; InChIKey UKAUYVFTDYCKQA-VKHMYHEASA-N

Synonyms: (2S)-2-ammonio-4-hydroxybutanoate; (2S)-2-azaniumyl-4-hydroxybutanoate; 2-Amino-4-hydroxybutyric acid; 2-amino-4-hydroxybutanoate; 2-amino-4-hydroxybutanoic acid; homo-ser; homoserine

KEGG C00263; MetaCyc HOMO-SER; ChEBI 57476; BiGG hom__L

Formed in:
- H2O + S-Adenosyl-L-methionine <=> H+ + 5-Methylthioadenosine + L-Homoserine (rxn00125, EC 3.3.1.2)
- H+ [outside] + L-Homoserine [outside] <=> H+ [inside] + L-Homoserine [inside] (rxn05684)
- H+ [outside] + L-Homoserine [inside] <=> H+ [inside] + L-Homoserine [outside] (rxn08722)
- L-Homoserine [inside] <=> L-Homoserine [outside] (rxn08723)
- H+ [outside] + L-Homoserine [inside] <=> H+ [inside] + L-Homoserine [third compartment] (rxn12372)
- H2O + homoserine lactone <=> L-Homoserine (rxn13845)
- 3 H+ + Canaline => NH3 + L-Homoserine (rxn23792)
- NADPH + 2 H+ + Canaline => NADP + NH3 + L-Homoserine (rxn23855, EC 1.6.6.-)
- NADPH + H+ + Asparatate Semialdehyde <=> NADP + L-Homoserine (rxn33957, EC 1.1.1.3)
- H2O + S-Methyl-L-methionine => H+ + L-Homoserine + Methyl sulfide (rxn48461)
Consumed in:
- ATP + L-Homoserine <=> ADP + H+ + O-Phospho-L-homoserine (rxn01300, EC 2.7.1.39)
- NAD + L-Homoserine <=> NADH + H+ + L-Aspartate4-semialdehyde (rxn01301, EC 1.1.1.3)
- NADP + L-Homoserine <=> NADPH + H+ + L-Aspartate4-semialdehyde (rxn01302, EC 1.1.1.3)
- Acetyl-CoA + L-Homoserine => CoA + O-Acetyl-L-homoserine (rxn01303, EC 2.3.1.31)
- Succinyl-CoA + L-Homoserine => CoA + O-Succinyl-L-homoserine (rxn01304, EC 2.3.1.46)
- L-Cysteine + L-Homoserine => H2O + L-Cystathionine (rxn19346)
- L-Homoserine => NH3 + 2-Oxobutyrate (rxn19903, EC 4.4.1.1)
- L-Homoserine + NAD-P-OR-NOP <=> H+ + L-Aspartate4-semialdehyde + NADH-P-OR-NOP (rxn19904, EC 1.1.1.3)
- L-Homoserine => H2O + 2-Aminobut-2-enoate (rxn41789)
- L-Homoserine => D-homoserine (rxn41923, EC 5.1.1.-)
- NH3 + L-Homoserine + Acceptor <=> H+ + Canaline + Donor-H2 (rxn43765)
- ATP + NADPH + H+ + L-Homoserine + CPD-18059 <=> H2O + NADP + PPi + AMP + ACP + prefusarin (rxn44788)
- L-Homoserine => H2O + 2-aminobut-2-enoate (rxn49650)